Red DND-99
Homo sapiens, Comparative Toxicogenomics Database, MeSH C493330

Effects on cell and tissue processes:
- [Organophosphorus Compounds affects lysosome organization] which affects the abundance of Red DND-99, in THP-1 Cells (PMID 39115886)
